EC 5.3.1.4: L-arabinose isomerase

Other names: L-arabinose ketol-isomerase
Class: Isomerases (EC 5.-.-.-) > Intramolecular oxidoreductases (EC 5.3.-.-) > Interconverting aldoses and ketoses (EC 5.3.1.-)
Reaction catalysed:
- beta-L-arabinopyranose = L-ribulose
Rhea reactions: beta-L-arabinopyranose = L-ribulose (RHEA:14821)
Comments:
- Requires a divalent metal ion (the enzyme from the bacterium Escherichia coli prefers Mn(2+)).
- The enzyme binds beta-L-arabinopyranose and catalyzes ring opening to generate a form of open-chain conformation that facilitates the isomerization reaction, which proceeds via an ene-diol mechanism.
- The enzyme can also convert alpha-D-galactose to D-tagatose with lower efficiency.
Cofactors recorded on its proteins: Mn(2+) (114)
Pathways recorded on its proteins:
- Carbohydrate degradation; L-arabinose degradation via L-ribulose; D-xylulose 5-phosphate from L-arabinose (bacterial route) (115)

Swiss-Prot proteins (115 in 113 organisms):
- Acidothermus cellulolyticus (strain ATCC 43068 / DSM 8971 / 11B): araA (A0LT86)
- Actinobacillus succinogenes (strain ATCC 55618 / DSM 22257 / CCUG 43843 / 130Z): araA (A6VLM2)
- Aeromonas hydrophila subsp. hydrophila (strain ATCC 7966 / DSM 30187 / BCRC 13018 / CCUG 14551 / JCM 1027 / KCTC 2358 / NCIMB 9240 / NCTC 8049): araA (A0KJI0)
- Aeromonas salmonicida (strain A449): araA (A4SNH3)
- Anoxybacillus flavithermus (strain DSM 21510 / WK1): araA (B7GGW0)
- Arthrobacter sp. (strain FB24): araA (A0JRF5)
- Bacillus licheniformis (strain ATCC 14580 / DSM 13 / JCM 2505 / CCUG 7422 / NBRC 12200 / NCIMB 9375 / NCTC 10341 / NRRL NRS-1264 / Gibson 46): araA1 (Q65GC0), araA2 (Q65J10)
- Bacillus subtilis (strain 168): araA (P94523)
- Bacteroides thetaiotaomicron (strain ATCC 29148 / DSM 2079 / JCM 5827 / CCUG 10774 / NCTC 10582 / VPI-5482 / E50): araA (Q8AAW1)
- Bifidobacterium adolescentis (strain ATCC 15703 / DSM 20083 / NCTC 11814 / E194a): araA (A1A3A8)
- Bifidobacterium animalis subsp. lactis (strain AD011): araA (B8DV60)
- Bifidobacterium longum (strain DJO10A): araA (B3DTJ5)
- Bifidobacterium longum (strain NCC 2705): araA (Q8G7J3)
- Cellvibrio japonicus (strain Ueda107) (Pseudomonas fluorescens subsp. cellulosa): araA (B3PD57)
- Christiangramia forsetii (strain DSM 17595 / CGMCC 1.15422 / KT0803) (Gramella forsetii): araA (A0LZ81)
- Citrobacter koseri (strain ATCC BAA-895 / CDC 4225-83 / SGSC4696): araA (A8ALP0)
- Clavibacter michiganensis subsp. michiganensis (strain NCPPB 382): araA (A5CPB7)
- Clavibacter sepedonicus (Clavibacter michiganensis subsp. sepedonicus): araA (B0RIE3)
- Clostridium acetobutylicum (strain ATCC 824 / DSM 792 / JCM 1419 / IAM 19013 / LMG 5710 / NBRC 13948 / NRRL B-527 / VKM B-1787 / 2291 / W): araA1 (Q97JE4), araA2 (Q97JE0)
- Clostridium beijerinckii (strain ATCC 51743 / NCIMB 8052) (Clostridium acetobutylicum): araA (A6M1T6)
- Enterobacter sp. (strain 638): araA (A4W6G6)
- Erwinia tasmaniensis (strain DSM 17950 / CFBP 7177 / CIP 109463 / NCPPB 4357 / Et1/99): araA (B2VER0)
- Escherichia coli (strain 55989 / EAEC): araA (B7L4I3)
- Escherichia coli (strain ATCC 8739 / DSM 1576 / NBRC 3972 / NCIMB 8545 / WDCM 00012 / Crooks): araA (B1IRB6)
- Escherichia coli (strain K12 / MC4100 / BW2952): araA (C4ZPY5)
- Escherichia coli (strain K12): araA (P08202)
- Escherichia coli (strain SE11): araA (B6HZ42)
- Escherichia coli (strain SMS-3-5 / SECEC): araA (B1LFZ6)
- Escherichia coli (strain UTI89 / UPEC): araA (Q1RGD7)
- Escherichia coli O127:H6 (strain E2348/69 / EPEC): araA (B7UIA8)
- Escherichia coli O139:H28 (strain E24377A / ETEC): araA (A7ZHF3)
- Escherichia coli O157:H7: araA (P58538)
- Escherichia coli O157:H7 (strain EC4115 / EHEC): araA (B5YZ98)
- Escherichia coli O17:K52:H18 (strain UMN026 / ExPEC): araA (B7N7T6)
- Escherichia coli O1:K1 / APEC: araA (A1A7A9)
- Escherichia coli O45:K1 (strain S88 / ExPEC): araA (B7MAI5)
- Escherichia coli O6:H1 (strain CFT073 / ATCC 700928 / UPEC): araA (Q8FL89)
- Escherichia coli O6:K15:H31 (strain 536 / UPEC): araA (Q0TLS8)
- Escherichia coli O7:K1 (strain IAI39 / ExPEC): araA (B7NHG8)
- Escherichia coli O8 (strain IAI1): araA (B7M0F7)
- Escherichia coli O81 (strain ED1a): araA (B7MNR9)
- Escherichia coli O9:H4 (strain HS): araA (A7ZW12)
- Escherichia fergusonii (strain ATCC 35469 / DSM 13698 / CCUG 18766 / IAM 14443 / JCM 21226 / LMG 7866 / NBRC 102419 / NCTC 12128 / CDC 0568-73): araA (B7LVT3)
- Flavobacterium johnsoniae (strain ATCC 17061 / DSM 2064 / JCM 8514 / BCRC 14874 / CCUG 350202 / NBRC 14942 / NCIMB 11054 / UW101) (Cytophaga johnsonae): araA (A5FKW3)
- Geobacillus kaustophilus (strain HTA426): araA (Q5KYP7)
- Geobacillus stearothermophilus (Bacillus stearothermophilus): araA (Q9S467)
- Geobacillus thermodenitrificans (strain NG80-2): araA (A4IPA1)
- Halalkalibacterium halodurans (strain ATCC BAA-125 / DSM 18197 / FERM 7344 / JCM 9153 / C-125) (Bacillus halodurans): araA (Q9KBQ2)
- Herpetosiphon aurantiacus (strain ATCC 23779 / DSM 785 / 114-95): araA (A9B689)
- Klebsiella pneumoniae: araA (Q48433)
- Klebsiella pneumoniae subsp. pneumoniae (strain ATCC 700721 / MGH 78578): araA (A6T4K0)
- Klebsiella variicola (strain 342) (Klebsiella pneumoniae): araA (B5Y1Y1)
- Koribacter versatilis (strain Ellin345): araA (Q1IUW9)
- Lactiplantibacillus plantarum (strain ATCC BAA-793 / NCIMB 8826 / WCFS1) (Lactobacillus plantarum): araA (Q88S84)
- Latilactobacillus sakei subsp. sakei (strain 23K) (Lactobacillus sakei subsp. sakei): araA (Q38UH2)
- Leptothrix cholodnii (strain ATCC 51168 / LMG 8142 / SP-6) (Leptothrix discophora (strain SP-6)): araA (B1Y1J9)
- Leuconostoc mesenteroides subsp. mesenteroides (strain ATCC 8293 / DSM 20343 / BCRC 11652 / CCM 1803 / JCM 6124 / NCDO 523 / NBRC 100496 / NCIMB 8023 / NCTC 12954 / NRRL B-1118 / 37Y): araA (Q03XW2)
- Levilactobacillus brevis (strain ATCC 367 / BCRC 12310 / CIP 105137 / JCM 1170 / LMG 11437 / NCIMB 947 / NCTC 947) (Lactobacillus brevis): araA (Q03PR5)
- Mannheimia succiniciproducens (strain KCTC 0769BP / MBEL55E): araA (Q65WJ5)
- Mycolicibacterium smegmatis (Mycobacterium smegmatis): araA (Q9RHG2)
- Mycolicibacterium smegmatis (strain ATCC 700084 / mc(2)155) (Mycobacterium smegmatis): araA (A0QT53)
- Nocardioides sp. (strain ATCC BAA-499 / JS614): araA (A1SDP0)
- Oceanobacillus iheyensis (strain DSM 14371 / CIP 107618 / JCM 11309 / KCTC 3954 / HTE831): araA (Q8EMP4)
- Opitutus terrae (strain DSM 11246 / JCM 15787 / PB90-1): araA (B1ZRZ1)
- Paenarthrobacter aurescens (strain TC1): araA (A1RAY5)
- Pectobacterium atrosepticum (strain SCRI 1043 / ATCC BAA-672) (Erwinia carotovora subsp. atroseptica): araA (Q6D4W5)
- Pectobacterium carotovorum subsp. carotovorum (strain PC1): araA (C6DH19)
- Pediococcus pentosaceus (strain ATCC 25745 / CCUG 21536 / LMG 10740 / 183-1w): araA (Q03HQ0)
- Phocaeicola vulgatus (strain ATCC 8482 / DSM 1447 / JCM 5826 / CCUG 4940 / NBRC 14291 / NCTC 11154) (Bacteroides vulgatus): araA (A6L2R5)
- Saccharophagus degradans (strain 2-40 / ATCC 43961 / DSM 17024): araA (Q21MP3)
- Salmonella agona (strain SL483): araA (B5F783)
- Salmonella arizonae (strain ATCC BAA-731 / CDC346-86 / RSK2980): araA (A9MQF1)
- Salmonella choleraesuis (strain SC-B67): araA (Q57TF9)
- Salmonella dublin (strain CT_02021853): araA (B5FI45)
- Salmonella enteritidis PT4 (strain P125109): araA (B5R1T9)
- Salmonella gallinarum (strain 287/91 / NCTC 13346): araA (B5RGD3)
- Salmonella heidelberg (strain SL476): araA (B4TJ59)
- Salmonella newport (strain SL254): araA (B4SU23)
- Salmonella paratyphi A (strain AKU_12601): araA (B5BL43)
- Salmonella paratyphi A (strain ATCC 9150 / SARB42): araA (Q5PDF2)
- Salmonella paratyphi B (strain ATCC BAA-1250 / SPB7): araA (A9MYN8)
- Salmonella schwarzengrund (strain CVM19633): araA (B4TWU8)
- Salmonella typhi: araA (P58539)
- Salmonella typhimurium (strain LT2 / SGSC1412 / ATCC 700720): araA (P06189)
- Serratia proteamaculans (strain 568): araA (A8GE04)
- Shewanella baltica (strain OS223): araA (B8EEN5)
- Shewanella sp. (strain ANA-3): araA (A0KWX7)
- Shewanella sp. (strain MR-4): araA (Q0HIR5)
- Shewanella sp. (strain MR-7): araA (Q0HV71)
- Shewanella sp. (strain W3-18-1): araA (A1RJD6)
- Shigella boydii serotype 18 (strain CDC 3083-94 / BS512): araA (B2U268)
- Shigella boydii serotype 4 (strain Sb227): araA (Q326H3)
- Shigella dysenteriae serotype 1 (strain Sd197): araA (Q32K31)
- Shigella flexneri: araA (Q7UDT4)
- Shigella flexneri serotype 5b (strain 8401): araA (Q0T8D5)
- Shigella sonnei (strain Ss046): araA (Q3Z5U9)
- Shouchella clausii (strain KSM-K16) (Alkalihalobacillus clausii): araA (Q5WL05)
- Thermotoga maritima (strain ATCC 43589 / DSM 3109 / JCM 10099 / NBRC 100826 / MSB8): araA (Q9WYB3)
- Thermotoga neapolitana (strain ATCC 49049 / DSM 4359 / NBRC 107923 / NS-E): araA (B9KC39)
- Thermotoga petrophila (strain ATCC BAA-488 / DSM 13995 / JCM 10881 / RKU-1): araA (A5IKE5)
- Thermotoga sp. (strain RQ2): araA (B1L9M7)
- Tolumonas auensis (strain DSM 9187 / NBRC 110442 / TA 4): araA (C4L8B5)
- Vibrio parahaemolyticus serotype O3:K6 (strain RIMD 2210633): araA (Q87FK3)
- Yersinia enterocolitica serotype O:8 / biotype 1B (strain NCTC 13174 / 8081): araA (A1JMB6)
- Yersinia pestis: araA (P58540)
- Yersinia pestis (strain Pestoides F): araA (A4TJ19)
- Yersinia pestis bv. Antiqua (strain Angola): araA (A9R8V1)
- Yersinia pestis bv. Antiqua (strain Antiqua): araA (Q1C7J3)
- Yersinia pestis bv. Antiqua (strain Nepal516): araA (Q1CIX9)
- Yersinia pseudotuberculosis serotype I (strain IP32953): araA (Q66AF8)
- Yersinia pseudotuberculosis serotype IB (strain PB1/+): araA (B2K4K7)
- Yersinia pseudotuberculosis serotype O:1b (strain IP 31758): araA (A7FHY4)
- Yersinia pseudotuberculosis serotype O:3 (strain YPIII): araA (B1JKM7)
